Organism: Rattus norvegicus
Source: CORUM
Cell line: brain
Purification: anti bait coimmunoprecipitation
Reference: PMID 12202488

Subunits (3):
- Chrna4 (cholinergic receptor nicotinic alpha 4 subunit): Neuronal acetylcholine receptor subunit alpha-4
- Chrnb2 (cholinergic receptor nicotinic beta 2 subunit): Neuronal acetylcholine receptor subunit beta-2
- Vsnl1 (visinin-like 1): Visinin-like protein 1

Complex: VILIP-1-AChR-alpha-4-AChR-beta-2 complex
The results suggest a rule for VILIP-1 as an AChR-associated protein that modulates the surface expression levels and functional properties of alpha 4-beta 2 AChRs in response to changes in the intracellular levels of calcium.
Functions: calcium ion binding; response to calcium ion; regulation of acetylcholine-gated cation channel activity
